Relations of Homo sapiens LMO7 in PhosphoSitePlus, through Pathway Commons

LMO7 has its phosphorylation controlled by AURKB [PMID 18212344, 19691289, 20164059, 21406692, 21983960, 22251793 and 9 more]; CHEK1 [PMID 16083285, 18212344, 18452278, 18491316, 18669648, 18691976 and 46 more]; DAPK3 [PMID 33767426]; TBK1 [PMID 33767426].